pathway: Phenylalanine, tyrosine and tryptophan biosynthesis

ModelSEED model template for Gram-negative bacteria, version 7. Each reaction is followed by the functional roles that bring it into a model.

H+ + Pretyrosine => H2O + CO2 + L-Phenylalanine (rxn00490; conditional)
  requires: Cyclohexadienyl dehydratase (EC 4.2.1.51)(EC 4.2.1.91) OR Arogenate dehydratase (EC 4.2.1.91)
H2O + NAD + L-Phenylalanine <=> NADH + NH3 + H+ + Phenylpyruvate (rxn00487; conditional)
Pyruvate + L-Phenylalanine <=> L-Alanine + Phenylpyruvate (rxn00491; conditional)
2-Oxoglutarate + L-Phenylalanine <=> L-Glutamate + Phenylpyruvate (rxn00493; conditional)
  requires: Aspartate aminotransferase (EC 2.6.1.1) OR Biosynthetic Aromatic amino acid aminotransferase alpha (EC 2.6.1.57) OR Aromatic amino acid aminotransferase gamma (EC 2.6.1.57) OR Periplasmic aromatic amino acid aminotransferase beta precursor (EC 2.6.1.57) OR Biosynthetic Aromatic amino acid aminotransferase beta (EC 2.6.1.57) OR Aromatic-amino-acid aminotransferase (EC 2.6.1.57) OR Histidinol-phosphate aminotransferase (EC 2.6.1.9) OR Biosynthetic Aromatic amino acid aminotransferase alpha (EC 2.6.1.57) @ Aspartate aminotransferase (EC 2.6.1.1) OR Biosynthetic Aromatic amino acid aminotransferase alpha (EC 2.6.1.57) @ Aromatic-amino-acid aminotransferase (EC 2.6.1.57) @ Aspartate aminotransferase (EC 2.6.1.1) OR Aspartate/tyrosine/aromatic aminotransferase OR Histidinol-phosphate aminotransferase (EC 2.6.1.9) @ Aromatic-amino-acid aminotransferase (EC 2.6.1.57) OR Aspartate aminotransferase (EC 2.6.1.1) @ Aromatic-amino-acid aminotransferase (EC 2.6.1.57) OR Biosynthetic Aromatic amino acid aminotransferase alpha (EC 2.6.1.57) @ Aromatic-amino-acid aminotransferase (EC 2.6.1.57) OR Histidinol-phosphate aminotransferase (EC 2.6.1.9) @ Biosynthetic Aromatic amino acid aminotransferase beta (EC 2.6.1.57) OR Aspartate aminotransferase (EC 2.6.1.1) @ Biosynthetic Aromatic amino acid aminotransferase beta (EC 2.6.1.57) OR Biosynthetic Aromatic amino acid aminotransferase alpha (EC 2.6.1.57) @ Aspartate aminotransferase (EC 2.6.1.1) @ Glutamine-dependent 2-keto-4-methylthiobutyrate transaminase OR Biosynthetic Aromatic amino acid aminotransferase beta (EC 2.6.1.57) @ Histidinol-phosphate aminotransferase (EC 2.6.1.9) OR Aspartate aminotransferase (EC 2.6.1.1) @ Biosynthetic Aromatic amino acid aminotransferase alpha (EC 2.6.1.57) OR Aromatic amino acid aminotransferase gamma (EC 2.6.1.57) @ N-acetyl-L,L-diaminopimelate aminotransferase (EC 2.6.1.-)
2-Oxoglutarate + Pretyrosine <=> L-Glutamate + Prephenate (rxn05036; conditional)
H+ + Prephenate => H2O + CO2 + Phenylpyruvate (rxn01000; conditional)
  requires: Prephenate dehydratase (EC 4.2.1.51) OR Cyclohexadienyl dehydratase (EC 4.2.1.51)(EC 4.2.1.91) OR Chorismate mutase I (EC 5.4.99.5) OR Chorismate mutase I (EC 5.4.99.5) / Prephenate dehydratase (EC 4.2.1.51) / 2-keto-3-deoxy-D-arabino-heptulosonate-7-phosphate synthase I beta (EC 2.5.1.54) OR Chorismate mutase I (EC 5.4.99.5) / Prephenate dehydratase (EC 4.2.1.51) OR Prephenate dehydratase (EC 4.2.1.51) @ Arogenate dehydratase (EC 4.2.1.91)
NAD + Pretyrosine => NADH + CO2 + L-Tyrosine (rxn00525; conditional)
  requires: Arogenate dehydrogenase (EC 1.3.1.43) OR Cyclohexadienyl dehydrogenase (EC 1.3.1.12)(EC 1.3.1.43) OR Cyclohexadienyl dehydrogenase (EC 1.3.1.12)(EC 1.3.1.43) / 5-Enolpyruvylshikimate-3-phosphate synthase (EC 2.5.1.19) OR Cyclohexadienyl dehydrogenase (EC 1.3.1.12)(EC 1.3.1.43) / 3-phosphoshikimate 1-carboxyvinyltransferase (EC 2.5.1.19)
H2O + O2 + L-Tyrosine => NH3 + H2O2 + p-hydroxyphenylpyruvate (rxn00522; conditional)
2-Oxoglutarate + L-Tyrosine <=> L-Glutamate + p-hydroxyphenylpyruvate (rxn00527; conditional)
  requires: Aspartate aminotransferase (EC 2.6.1.1) OR Biosynthetic Aromatic amino acid aminotransferase alpha (EC 2.6.1.57) OR Aromatic amino acid aminotransferase gamma (EC 2.6.1.57) OR Periplasmic aromatic amino acid aminotransferase beta precursor (EC 2.6.1.57) OR Biosynthetic Aromatic amino acid aminotransferase beta (EC 2.6.1.57) OR Aromatic-amino-acid aminotransferase (EC 2.6.1.57) OR tyrosine transaminase (EC 2.6.1.5) OR Histidinol-phosphate aminotransferase (EC 2.6.1.9) OR Biosynthetic Aromatic amino acid aminotransferase alpha (EC 2.6.1.57) @ Aspartate aminotransferase (EC 2.6.1.1) OR Biosynthetic Aromatic amino acid aminotransferase alpha (EC 2.6.1.57) @ Aromatic-amino-acid aminotransferase (EC 2.6.1.57) @ Aspartate aminotransferase (EC 2.6.1.1) OR Histidinol-phosphate aminotransferase (EC 2.6.1.9) @ Aromatic-amino-acid aminotransferase (EC 2.6.1.57) OR Aspartate aminotransferase (EC 2.6.1.1) @ Aromatic-amino-acid aminotransferase (EC 2.6.1.57) OR Biosynthetic Aromatic amino acid aminotransferase alpha (EC 2.6.1.57) @ Aromatic-amino-acid aminotransferase (EC 2.6.1.57) OR Histidinol-phosphate aminotransferase (EC 2.6.1.9) @ Biosynthetic Aromatic amino acid aminotransferase beta (EC 2.6.1.57) OR Aspartate aminotransferase (EC 2.6.1.1) @ Biosynthetic Aromatic amino acid aminotransferase beta (EC 2.6.1.57) OR Biosynthetic Aromatic amino acid aminotransferase alpha (EC 2.6.1.57) @ Aspartate aminotransferase (EC 2.6.1.1) @ Glutamine-dependent 2-keto-4-methylthiobutyrate transaminase OR Biosynthetic Aromatic amino acid aminotransferase beta (EC 2.6.1.57) @ Histidinol-phosphate aminotransferase (EC 2.6.1.9) OR Aspartate aminotransferase (EC 2.6.1.1) @ Biosynthetic Aromatic amino acid aminotransferase alpha (EC 2.6.1.57) OR Aromatic amino acid aminotransferase gamma (EC 2.6.1.57) @ N-acetyl-L,L-diaminopimelate aminotransferase (EC 2.6.1.-)
NADP + Pretyrosine => NADPH + CO2 + L-Tyrosine (rxn00526; conditional)
  requires: Arogenate dehydrogenase (EC 1.3.1.43)
Oxaloacetate + Pretyrosine <=> L-Aspartate + Prephenate (rxn01270; conditional)
  requires: Biosynthetic Aromatic amino acid aminotransferase alpha (EC 2.6.1.57) OR Aromatic amino acid aminotransferase gamma (EC 2.6.1.57) OR Periplasmic aromatic amino acid aminotransferase beta precursor (EC 2.6.1.57) OR Biosynthetic Aromatic amino acid aminotransferase beta (EC 2.6.1.57)
NAD + Prephenate => NADH + CO2 + p-hydroxyphenylpyruvate (rxn01268; conditional)
  requires: Cyclohexadienyl dehydrogenase (EC 1.3.1.12)(EC 1.3.1.43) OR Prephenate and/or arogenate dehydrogenase (unknown specificity) (EC 1.3.1.12)(EC 1.3.1.43) OR Prephenate dehydrogenase (EC 1.3.1.12) OR 3-phosphoshikimate 1-carboxyvinyltransferase (EC 2.5.1.19) OR Chorismate mutase I (EC 5.4.99.5) / Cyclohexadienyl dehydrogenase (EC 1.3.1.12)(EC 1.3.1.43) OR Cyclohexadienyl dehydrogenase (EC 1.3.1.12)(EC 1.3.1.43) / 5-Enolpyruvylshikimate-3-phosphate synthase (EC 2.5.1.19) OR Cyclohexadienyl dehydrogenase (EC 1.3.1.12)(EC 1.3.1.43) / 3-phosphoshikimate 1-carboxyvinyltransferase (EC 2.5.1.19)
H2O + Phosphoenolpyruvate + D-Erythrose4-phosphate => Phosphate + DAHP (rxn01332; conditional)
  requires: 2-keto-3-deoxy-D-arabino-heptulosonate-7-phosphate synthase I alpha (EC 2.5.1.54) AND 2-keto-3-deoxy-D-arabino-heptulosonate-7-phosphate synthase I beta (EC 2.5.1.54) AND 2-keto-3-deoxy-D-arabino-heptulosonate-7-phosphate synthase II (EC 2.5.1.54) AND 2-keto-3-deoxy-D-arabino-heptulosonate-7-phosphate synthase II PhzC (EC 2.5.1.54)
DAHP => Phosphate + 5-Dehydroquinate (rxn02212; conditional)
  requires: 3-dehydroquinate synthase (EC 4.2.3.4)
5-Dehydroquinate => H2O + 3-Dehydroshikimate (rxn02213; conditional)
  requires: 3-dehydroquinate dehydratase I (EC 4.2.1.10) OR 3-dehydroquinate dehydratase II (EC 4.2.1.10) OR 3-dehydroquinate dehydratase (EC 4.2.1.10)
3-Dehydroshikimate => H2O + Protocatechuate (rxn01188; conditional)
  requires: 3-dehydroshikimate dehydratase OR 3-dehydroshikimate dehydratase (EC 4.2.1.118)
NAD + Quinate <=> NADH + H+ + 5-Dehydroquinate (rxn01363; conditional)
  requires: quinate dehydrogenase (EC 1.1.1.24) AND quinate/shikimate dehydrogenase (EC 1.1.1.282) AND Shikimate/quinate 5-dehydrogenase I beta (EC 1.1.1.282)
NADP + Quinate <=> NADPH + H+ + 5-Dehydroquinate (rxn04661; conditional)
  requires: quinate/shikimate dehydrogenase (EC 1.1.1.282) AND Shikimate/quinate 5-dehydrogenase I beta (EC 1.1.1.282)
Pyrroloquinoline-quinone + Quinate => 5-Dehydroquinate + PQQH2 (rxn01364; conditional)
  requires: Quinate/shikimate dehydrogenase [Pyrroloquinoline-quinone] (EC 1.1.99.25) OR Quinate/shikimate dehydrogenase [Pyrroloquinoline-quinone] (EC 1.1.5.8)
ATP + Shikimate => ADP + H+ + 3-phosphoshikimate (rxn01739; conditional)
  requires: Shikimate kinase I (EC 2.7.1.71) OR Shikimate kinase II (EC 2.7.1.71) OR Shikimate kinase III (EC 2.7.1.71)
Phosphoenolpyruvate + 3-phosphoshikimate <=> Phosphate + 5-O--1-Carboxyvinyl-3-phosphoshikimate (rxn02476; conditional)
  requires: 5-Enolpyruvylshikimate-3-phosphate synthase (EC 2.5.1.19) OR Cyclohexadienyl dehydrogenase (EC 1.3.1.12)(EC 1.3.1.43) OR 3-phosphoshikimate 1-carboxyvinyltransferase (EC 2.5.1.19)
5-O--1-Carboxyvinyl-3-phosphoshikimate => Phosphate + Chorismate (rxn01255; conditional)
  requires: Chorismate synthase (EC 4.2.3.5)
NH3 + Chorismate => H2O + Pyruvate + H+ + Anthranilate (rxn00726; conditional)
  requires: Anthranilate synthase, aminase component (EC 4.1.3.27) AND Anthranilate synthase, amidotransferase component (EC 4.1.3.27)
Anthranilate + PRPP => PPi + H+ + N-5-phosphoribosyl-anthranilate (rxn00791; conditional)
  requires: Anthranilate phosphoribosyltransferase (EC 2.4.2.18)
N-5-phosphoribosyl-anthranilate <=> 1-(2-carboxyphenylamino)-1-deoxyribulose 5-phosphate (rxn02508; conditional)
  requires: Phosphoribosylanthranilate isomerase (EC 5.3.1.24)
H+ + 1-(2-carboxyphenylamino)-1-deoxyribulose 5-phosphate => H2O + CO2 + Indoleglycerol phosphate (rxn02507; conditional)
  requires: Indole-3-glycerol phosphate synthase (EC 4.1.1.48)
Indoleglycerol phosphate <=> Glyceraldehyde3-phosphate + indol (rxn01682; conditional)
  requires: Tryptophan synthase beta chain (EC 4.2.1.20) AND Tryptophan synthase alpha chain (EC 4.2.1.20)
L-Serine + indol => H2O + L-Tryptophan (rxn00474; conditional)
  requires: Tryptophan synthase beta chain (EC 4.2.1.20) AND Tryptophan synthase alpha chain (EC 4.2.1.20)
L-Serine + Indoleglycerol phosphate => H2O + L-Tryptophan + Glyceraldehyde3-phosphate (rxn01964; conditional)
  requires: Tryptophan synthase beta chain (EC 4.2.1.20) AND Tryptophan synthase alpha chain (EC 4.2.1.20)
D-fructose-1,6-bisphosphate + 2-Oxopropanal <=> Glyceraldehyde3-phosphate + 6-deoxy-5-ketofructose 1-phosphate (rxn39985; conditional)
  requires: Fructose-bisphosphate aldolase, archaeal class I (EC 4.1.2.13) AND Methylglyoxal--fructose-1,6-bisphosphate transaldolase (EC 2.2.1.11)
L-Aspartate4-semialdehyde + 6-deoxy-5-ketofructose 1-phosphate <=> Hydroxypyruvaldehyde phosphate + 2-Amino-3,7-dideoxy-D-threo-hept-6-ulosonic acid (rxn15748; conditional)
  requires: 2-amino-3,7-dideoxy-D-threo-hept-6-ulosonate synthase (EC 2.2.1.10)
H2O + NAD + 2-Amino-3,7-dideoxy-D-threo-hept-6-ulosonic acid => NADH + NH3 + H+ + 5-Dehydroquinate (rxn15749; conditional)
  requires: 3-dehydroquinate synthase II (EC 1.4.1.24)
NADP + Shikimate <=> NADPH + H+ + 3-Dehydroshikimate (rxn01740; conditional)
  requires: Shikimate 5-dehydrogenase I alpha (EC 1.1.1.25) OR Quinate/shikimate 5-dehydrogenase I delta (EC 1.1.1.25) OR Shikimate/quinate 5-dehydrogenase I beta (EC 1.1.1.282) OR Shikimate 5-dehydrogenase (EC 1.1.1.25) OR Shikimate 5-dehydrogenase I gamma (EC 1.1.1.25) OR shikimate dehydrogenase (EC 1.1.1.25) OR quinate/shikimate dehydrogenase (EC 1.1.1.282)
NAD + Shikimate <=> NADH + H+ + 3-Dehydroshikimate (rxn04662; conditional)
  requires: quinate/shikimate dehydrogenase (EC 1.1.1.282) AND Shikimate/quinate 5-dehydrogenase I beta (EC 1.1.1.282)
Pyrroloquinoline-quinone + Shikimate <=> PQQH2 + 3-Dehydroshikimate (rxn01742; conditional)
  requires: Quinate/shikimate dehydrogenase [Pyrroloquinoline-quinone] (EC 1.1.5.8) OR quinate dehydrogenase (quinone) (EC 1.1.5.8)
H2O + O2 + L-Phenylalanine => NH3 + H2O2 + Phenylpyruvate (rxn00488; conditional)
L-Glutamine + Chorismate => Pyruvate + L-Glutamate + H+ + Anthranilate (rxn00727; conditional)
  requires: Anthranilate synthase, aminase component (EC 4.1.3.27) AND Anthranilate synthase, amidotransferase component (EC 4.1.3.27)
Chorismate => Prephenate (rxn01256; conditional)
  requires: Prephenate dehydratase (EC 4.2.1.51) OR Chorismate mutase III (EC 5.4.99.5) OR Chorismate mutase II (EC 5.4.99.5) OR Chorismate mutase (EC 5.4.99.5) OR Periplasmic chorismate mutase I precursor (EC 5.4.99.5) OR Chorismate mutase I (EC 5.4.99.5) OR Chorismate mutase I (EC 5.4.99.5) / Cyclohexadienyl dehydrogenase (EC 1.3.1.12)(EC 1.3.1.43) OR Chorismate mutase I (EC 5.4.99.5) / Prephenate dehydratase (EC 4.2.1.51) / 2-keto-3-deoxy-D-arabino-heptulosonate-7-phosphate synthase I beta (EC 2.5.1.54) OR Chorismate mutase I (EC 5.4.99.5) / Prephenate dehydratase (EC 4.2.1.51) OR Chorismate mutase I (EC 5.4.99.5) / 2-keto-3-deoxy-D-arabino-heptulosonate-7-phosphate synthase I beta (EC 2.5.1.54) OR 2-keto-3-deoxy-D-arabino-heptulosonate-7-phosphate synthase I beta (EC 2.5.1.54) / Chorismate mutase I (EC 5.4.99.5)
NADP + Prephenate => NADPH + CO2 + p-hydroxyphenylpyruvate (rxn01269; conditional)
  requires: Cyclohexadienyl dehydrogenase (EC 1.3.1.12)(EC 1.3.1.43) OR Prephenate and/or arogenate dehydrogenase (unknown specificity) (EC 1.3.1.12)(EC 1.3.1.43) OR Prephenate dehydrogenase (EC 1.3.1.12)
O2 + L-Phenylalanine + Tetrahydrobiopterin => H2O + L-Tyrosine + Dihydrobiopterin (rxn01315; conditional)
  requires: Phenylalanine-4-hydroxylase (EC 1.14.16.1)